Adenosine
Sus scrofa, Comparative Toxicogenomics Database, MeSH D000241

Adenosine results in decreased phosphorylation of protein:
- MYL9 (PMID 10942722)

Interactions in context:
- 8-phenyltheophylline inhibits the reaction [Adenosine results in decreased phosphorylation of MYL9 protein] (PMID 10942722)
